Modifications of quinolones and fluoroquinolones: hybrid compounds and dual-action molecules
Modifications of quinolones and fluoroquinolones: hybrid compounds and dual-action molecules. Joanna Fedorowicz, et al. Monatsh Chem. 2018;149(7):1199-1245. PMC6006264, S35

Metronidazole is an example of synthetic antibiotic. This drug demonstrates inhibitory efficacies against Gram-negative anaerobic bacteria, such as Helicobacter pylori, and protozoa, i.e., Giardia, Lamblia, and Entamoeba histolytica []. Nitro fragment present in its structure undergoes reduction process by metabolic pathway and the reactive intermediate is able to damage nucleic acids []. The conjugates of metronidazole and quinolones 69, 70 were prepared by Cui and coworkers in multi-step synthesis (Scheme ) and evaluated in vitro against Gram-positive (S. pneumoniae, M. luteus, 2 strains of S. aureus, and B. subtilis) and Gram-negative (P. aeruginosa, E. coli, Shigella dysenteriae, and E. typhosa) bacteria as well as fungi (C. albicans, C. mycoderma, and A. flavus). Antifungal activity of the obtained compounds was found to be moderate or weak. The measured MIC values were in the range of 64–512 µg/cm3 only with small exception for the hybrids 69b and 70b, which were more potent than the reference drug, fluconazole. The synthesized compounds exhibited divergent activity in antibacterial assays. The most potent conjugates were compounds 70b and 70d (MIC values of 0.5–8 µg/cm3). Hybrids 69b, 70b, and 70d were further examined for their cytotoxic properties on A549 and normal human hepatocyte LO2 cell lines and no obviously reducing trends to the cell viability were observed within the concentration of 128–256 µg/cm3. Molecular modeling studies were performed with use of the crystal structure of S. pneumoniae topoisomerase IV–DNA complex and the docking results of the target hybrids showed that the substituents on benzene ring of quinolone could affect the antibacterial activities. Compound 70d was tested in binding assay with calf-thymus DNA and exhibited stronger interferation with nucleic acid than norfloxacin. These conjugates exhibited also good aqueous solubility, which combined make them good potential drug candidates [].
